EC 3.4.23.15: renin (BRENDA) (part 3 of 9)
Reaction: cleavage of Leu-/- bond in angiotensinogen to generate angiotensin I

Inhibitors (-) (continued):
- (2R,4S,5S,7S)-5-amino-7-[3-(2-amino-2-oxoethoxy)-4-tert-butylbenzyl]-N-butyl-4-hydroxy-2-methylnonanamide; Homo sapiens [Politi 2009]
- (2R,4S,5S,7S)-5-amino-7-[3-(benzyloxy)-4-methoxybenzyl]-N-butyl-4-hydroxy-2,8-dimethylnonanamide; Callithrix sp., Homo sapiens [Goeschke 2007]
- (2R,4S,5S,7S)-5-amino-N-(2-aminoethyl)-4-hydroxy-7-[4-methoxy-3-(3-methoxypropoxy)benzyl]-2-methylnonanamide; Homo sapiens [Politi 2009]
- (2R,4S,5S,7S)-5-amino-N-(3-amino-3-oxopropyl)-4-hydroxy-7-[4-methoxy-3-(3-methoxypropoxy)benzyl]-2,8-dimethylnonanamide; Callithrix sp., Homo sapiens [Goeschke 2007]
- (2R,4S,5S,7S)-5-amino-N-(3-amino-3-oxopropyl)-4-hydroxy-7-[4-methoxy-3-(3-methoxypropoxy)benzyl]-2-methylnonanamide; Homo sapiens [Politi 2009]
- (2R,4S,5S,7S)-5-amino-N-(3-aminopropyl)-4-hydroxy-7-[4-methoxy-3-(3-methoxypropoxy)benzyl]-2,8-dimethylnonanamide; Homo sapiens [Goeschke 2007]
- (2R,4S,5S,7S)-5-amino-N-(3-cyanopropyl)-4-hydroxy-7-[4-methoxy-3-(3-methoxypropoxy)benzyl]-2,8-dimethylnonanamide; Callithrix sp., Homo sapiens [Goeschke 2007]
- (2R,4S,5S,7S)-5-amino-N-(4-amino-4-oxobutyl)-4-hydroxy-7-[4-methoxy-3-(3-methoxypropoxy)benzyl]-2,8-dimethylnonanamide; Callithrix sp., Homo sapiens [Goeschke 2007]
- (2R,4S,5S,7S)-5-amino-N-(4-amino-4-oxobutyl)-4-hydroxy-7-[4-methoxy-3-(3-methoxypropoxy)benzyl]-2-methylnonanamide; Homo sapiens [Politi 2009]
- (2R,4S,5S,7S)-5-amino-N-(5-amino-5-oxopentyl)-4-hydroxy-7-[4-methoxy-3-(3-methoxypropoxy)benzyl]-2,8-dimethylnonanamide; Callithrix sp., Homo sapiens [Goeschke 2007]
- (2R,4S,5S,7S)-5-amino-N-(5-amino-5-oxopentyl)-4-hydroxy-7-[4-methoxy-3-(3-methoxypropoxy)benzyl]-2-methylnonanamide; Homo sapiens [Politi 2009]
- (2R,4S,5S,7S)-5-amino-N-[2-(1,1-dioxidothiomorpholin-4-yl)ethyl]-4-hydroxy-7-[4-methoxy-3-(3-methoxypropoxy)benzyl]-2,8-dimethylnonanamide; Callithrix sp., Homo sapiens [Goeschke 2007]
- (2R,4S,5S,7S)-5-amino-N-[2-(dimethylamino)ethyl]-4-hydroxy-7-[4-methoxy-3-(3-methoxypropoxy)benzyl]-2,8-dimethylnonanamide; Callithrix sp., Homo sapiens [Goeschke 2007]
- (2R,4S,5S,7S)-5-amino-N-[2-(dimethylamino)ethyl]-4-hydroxy-7-[4-methoxy-3-(3-methoxypropoxy)benzyl]-2-methylnonanamide; Homo sapiens [Politi 2009]
- (2R,4S,5S,7S)-5-amino-N-[2-(dimethylsulfamoyl)ethyl]-4-hydroxy-7-[4-methoxy-3-(3-methoxypropoxy)benzyl]-2,8-dimethylnonanamide; Callithrix sp., Homo sapiens [Goeschke 2007]
- (2R,4S,5S,7S)-5-amino-N-[2-(ethylsulfonyl)ethyl]-4-hydroxy-7-[4-methoxy-3-(3-methoxypropoxy)benzyl]-2,8-dimethylnonanamide; Homo sapiens [Goeschke 2007]
- (2R,4S,5S,7S)-5-amino-N-[2-(tert-butylsulfonyl)ethyl]-4-hydroxy-7-[4-methoxy-3-(3-methoxypropoxy)benzyl]-2,8-dimethylnonanamide; Callithrix sp., Homo sapiens [Goeschke 2007]
- (2R,4S,5S,7S)-5-amino-N-[2-[(2R,6S)-2,6-dimethylmorpholin-4-yl]ethyl]-4-hydroxy-7-[4-methoxy-3-(3-methoxypropoxy)benzyl]-2,8-dimethylnonanamide; Callithrix sp., Homo sapiens [Goeschke 2007]
- (2R,4S,5S,7S)-5-amino-N-butyl-4-hydroxy-7-[3-(3-hydroxypropoxy)-4-methoxybenzyl]-2,8-dimethylnonanamide; Callithrix sp., Homo sapiens [Goeschke 2007]
- (2R,4S,5S,7S)-5-amino-N-butyl-4-hydroxy-7-[3-(3-hydroxypropoxy)-4-methoxybenzyl]-2-methylnonanamide; Homo sapiens [Politi 2009]
- (2R,4S,5S,7S)-5-amino-N-butyl-4-hydroxy-7-[4-methoxy-3-(2-methoxyethoxy)benzyl]-2,8-dimethylnonanamide; Callithrix sp., Homo sapiens [Goeschke 2007]
- (2R,4S,5S,7S)-5-amino-N-butyl-4-hydroxy-7-[4-methoxy-3-(3-methoxypropoxy)benzyl]-2,8-dimethylnonanamide; Callithrix sp., Homo sapiens [Goeschke 2007, Yamaguchi 2009]
- (2R,4S,5S,7S)-5-amino-N-butyl-4-hydroxy-7-[4-methoxy-3-(3-methoxypropoxy)benzyl]-2-methylnonanamide; Homo sapiens [Politi 2009]
- (2R,4S,5S,7S)-5-amino-N-butyl-4-hydroxy-7-[4-methoxy-3-(4-methoxybutoxy)benzyl]-2,8-dimethylnonanamide; Callithrix sp., Homo sapiens [Goeschke 2007]
- (2R,4S,5S,7S)-5-amino-N-butyl-4-hydroxy-7-[4-methoxy-3-(pentyloxy)benzyl]-2,8-dimethylnonanamide; Callithrix sp., Homo sapiens [Goeschke 2007]
- (2R,4S,5S,7S)-5-amino-N-butyl-4-hydroxy-7-[4-methoxy-3-(pentyloxy)benzyl]-2-methylnonanamide; Homo sapiens [Politi 2009]
- (2R,4S,5S,7S)-5-amino-N-butyl-4-hydroxy-7-[4-methoxy-3-(pyridin-4-ylmethoxy)benzyl]-2,8-dimethylnonanamide; Callithrix sp., Homo sapiens [Goeschke 2007]
- (2R,4S,5S,7S)-5-amino-N-butyl-4-hydroxy-7-[4-methoxy-3-[(methylsulfonyl)methoxy]benzyl]-2,8-dimethylnonanamide; Callithrix sp., Homo sapiens [Goeschke 2007]
- (2R,4S,5S,7S)-5-amino-N-butyl-4-hydroxy-7-[4-methoxy-3-[2-(2-methoxyethoxy)ethoxy]benzyl]-2,8-dimethylnonanamide; Callithrix sp., Homo sapiens [Goeschke 2007]
- (2R,4S,5S,7S)-5-amino-N-butyl-4-hydroxy-7-[4-methoxy-3-[2-(2-methoxyethoxy)ethoxy]benzyl]-2-methylnonanamide; Homo sapiens [Politi 2009]
- (2R,4S,5S,7S)-5-amino-N-butyl-4-hydroxy-7-[4-methoxy-3-[2-(methylamino)-2-oxoethoxy]benzyl]-2,8-dimethylnonanamide; Callithrix sp., Homo sapiens [Goeschke 2007]
- (2R,4S,5S,7S)-5-amino-N-butyl-4-hydroxy-7-[4-methoxy-3-[2-(methylamino)-2-oxoethoxy]benzyl]-2-methylnonanamide; Homo sapiens [Politi 2009]
- (2R,4S,5S,7S)-5-amino-N-butyl-7-[3-(2-ethoxyethoxy)-4-methoxybenzyl]-4-hydroxy-2,8-dimethylnonanamide; Callithrix sp., Homo sapiens [Goeschke 2007]
- (2R,4S,5S,7S)-5-amino-N-butyl-7-[3-(3-ethoxypropoxy)-4-methoxybenzyl]-4-hydroxy-2,8-dimethylnonanamide; Callithrix sp., Homo sapiens [Goeschke 2007]
- (2R,4S,5S,7S)-5-amino-N-butyl-7-[3-[2,2-dimethyl-3-(methylamino)-3-oxopropoxy]-4-methoxybenzyl]-4-hydroxy-2-methylnonanamide; Homo sapiens [Politi 2009]
- (2R,4S,5S,7S)-N-[2-(acetylamino)ethyl]-5-amino-4-hydroxy-7-[4-methoxy-3-(3-methoxypropoxy)benzyl]-2,8-dimethylnonanamide; Callithrix sp., Homo sapiens [Goeschke 2007]
- (2S)-6-(2,4-diamino-6-ethylpyrimidin-5-yl)-2-(3,5-difluorophenyl)-4-(3-methoxypropyl)-2-methyl-2H-1,4-benzoxazin-3(4H)-one; Homo sapiens [Chen 2010]
- (2S,4S,5S)-5-amino-N-(3-amino-2,2-dimethyl-3-oxopropyl)-4-hydroxy-6-[[4-methoxy-3-(3-methoxypropoxy)benzyl](propan-2-yl)amino]-2-(propan-2-yl)hexanamide; Homo sapiens [Yamaguchi 2009]
- (2S,4S,5S,7S)-5-amino-4-hydroxy-7-[4-methoxy-3-(3-methoxypropoxy)benzyl]-N-[2-methyl-1-(morpholin-4-yl)propan-2-yl]-2-(propan-2-yl)nonanamide; Homo sapiens [Politi 2009]
- (2S,4S,5S,7S)-5-amino-4-hydroxy-7-[4-methoxy-3-(3-methoxypropoxy)benzyl]-N-[2-methyl-3-(methylamino)-3-oxopropyl]-2-(propan-2-yl)nonanamide; Homo sapiens [Politi 2009]
- (2S,4S,5S,7S)-5-amino-4-hydroxy-7-[4-methoxy-3-(3-methoxypropoxy)benzyl]-N-[4-(methylamino)-4-oxobutyl]-2-(propan-2-yl)nonanamide; Homo sapiens [Politi 2009]
- (2S,4S,5S,7S)-5-amino-N-(1-amino-1-oxopropan-2-yl)-4-hydroxy-7-[4-methoxy-3-(3-methoxypropoxy)benzyl]-2-(propan-2-yl)nonanamide; Homo sapiens [Politi 2009]
- (2S,4S,5S,7S)-5-amino-N-(1-amino-2-methyl-1-oxopropan-2-yl)-4-hydroxy-7-[4-methoxy-3-(3-methoxypropoxy)benzyl]-2-(propan-2-yl)nonanamide; Homo sapiens [Politi 2009]
- (2S,4S,5S,7S)-5-amino-N-(1-amino-3-hydroxy-1-oxopropan-2-yl)-4-hydroxy-7-[4-methoxy-3-(3-methoxypropoxy)benzyl]-2-(propan-2-yl)nonanamide; Homo sapiens [Politi 2009]
- (2S,4S,5S,7S)-5-amino-N-(2-amino-2-oxoethyl)-4-hydroxy-7-[4-methoxy-3-(3-methoxypropoxy)benzyl]-2-(propan-2-yl)nonanamide; Homo sapiens [Politi 2009]
- (2S,4S,5S,7S)-5-amino-N-(3-amino-2,2-dimethyl-3-oxopropyl)-4-hydroxy-7-[4-methoxy-3-(3-methoxypropoxy)benzyl]-2-(propan-2-yl)nonanamide; Homo sapiens [Politi 2009]
- (2S,4S,5S,7S)-5-amino-N-(3-amino-2-methyl-3-oxopropyl)-4-hydroxy-7-[4-methoxy-3-(3-methoxypropoxy)benzyl]-2-(propan-2-yl)nonanamide; Homo sapiens [Politi 2009]
- (2S,4S,5S,7S)-5-amino-N-(4-amino-4-oxobutan-2-yl)-4-hydroxy-7-[4-methoxy-3-(3-methoxypropoxy)benzyl]-2-(propan-2-yl)nonanamide; Homo sapiens [Politi 2009]
- (2S,4S,5S,7S)-5-amino-N-(4-amino-4-oxobutyl)-4-hydroxy-7-[4-methoxy-3-(3-methoxypropoxy)benzyl]-2-(propan-2-yl)nonanamide; Homo sapiens [Politi 2009]
- (2S,4S,5S,7S)-5-amino-N-[2,2-dimethyl-3-(methylamino)-3-oxopropyl]-4-hydroxy-7-[4-methoxy-3-(3-methoxypropoxy)benzyl]-2-(propan-2-yl)nonanamide; Homo sapiens [Politi 2009]
- (3R)-3-[(1S)-1-(2-chlorophenyl)-1-hydroxy-5-methoxypentyl]-N-[(2S)-1-cyclohexyl-3-(methylamino)propan-2-yl]piperidine-1-carboxamide; Homo sapiens [Tice 2009]
- (3R)-3-[(1S)-1-(3-bromophenyl)-1-hydroxy-5-methoxypentyl]-N-[(2S)-1-cyclohexyl-3-(methylamino)propan-2-yl]piperidine-1-carboxamide; Homo sapiens [Tice 2009]
- (3R)-3-[(1S)-1-(3-chloro-2-fluorophenyl)-1-hydroxy-5-methoxypentyl]-N-[(2S)-1-cyclohexyl-3-(methylamino)propan-2-yl]piperidine-1-carboxamide; Homo sapiens [Tice 2009]
- (3R)-3-[(1S)-1-(3-chloro-5-fluorophenyl)-1-hydroxy-5-methoxypentyl]-N-[(2S)-1-cyclohexyl-3-(methylamino)propan-2-yl]piperidine-1-carboxamide; Homo sapiens [Tice 2009]
- (3R)-3-[(1S)-1-(3-chlorophenyl)-1,5-dihydroxypentyl]-N-[(2S)-1-cyclohexyl-3-(methylamino)propan-2-yl]piperidine-1-carboxamide; Homo sapiens [Tice 2009, Xu 2010]
- (3R)-3-[(1S)-1-(3-chlorophenyl)-1-hydroxy-4-(propanoylamino)butyl]-N-[(2S)-1-cyclohexyl-3-(methylamino)propan-2-yl]piperidine-1-carboxamide; Homo sapiens [Xu 2010]
- (3R)-3-[(1S)-1-(3-chlorophenyl)-1-hydroxy-4-(sulfamoylamino)butyl]-N-[(2S)-1-cyclohexyl-3-(methylamino)propan-2-yl]piperidine-1-carboxamide; Homo sapiens [Xu 2010]
- (3R)-3-[(1S)-1-(3-chlorophenyl)-1-hydroxy-4-[(methylcarbamoyl)amino]butyl]-N-[(2S)-1-cyclohexyl-3-(methylamino)propan-2-yl]piperidine-1-carboxamide; Homo sapiens [Xu 2010]
- (3R)-3-[(1S)-1-(3-chlorophenyl)-1-hydroxy-4-[(methylsulfonyl)amino]butyl]-N-[(2S)-1-cyclohexyl-3-(methylamino)propan-2-yl]piperidine-1-carboxamide; Homo sapiens [Xu 2010]
- (3R)-3-[(1S)-1-(3-chlorophenyl)-1-hydroxy-5-methoxypentyl]-N-[(2S)-1-cyclohexyl-3-(methylamino)propan-2-yl]piperidine-1-carboxamide; Homo sapiens [Tice 2009, Xu 2010]
- (3R)-3-[(1S)-1-(3-chlorophenyl)-1-hydroxy-5-methoxypentyl]-N-[(2S)-1-cyclohexyl-3-[(2,2,2-trifluoroethyl)amino]propan-2-yl]piperidine-1-carboxamide; Homo sapiens [Tice 2009]
- (3R)-3-[(1S)-1-(3-chlorophenyl)-4-[(cyclopropylcarbonyl)amino]-1-hydroxybutyl]-N-[(2S)-1-cyclohexyl-3-(methylamino)propan-2-yl]piperidine-1-carboxamide; Homo sapiens [Xu 2010]
- (3R)-3-[(1S)-1-(3-chlorophenyl)-4-[(dimethylcarbamoyl)amino]-1-hydroxybutyl]-N-[(2S)-1-cyclohexyl-3-(methylamino)propan-2-yl]piperidine-1-carboxamide; Homo sapiens [Xu 2010]
- (3R)-3-[(1S)-1-(3-cyanophenyl)-1-hydroxy-5-methoxypentyl]-N-[(2S)-1-cyclohexyl-3-(methylamino)propan-2-yl]piperidine-1-carboxamide; Homo sapiens [Tice 2009]
- (3R)-3-[(1S)-4-(acetylamino)-1-(3-chlorophenyl)-1-hydroxybutyl]-N-[(2S)-1-cyclohexyl-3-(methylamino)propan-2-yl]piperidine-1-carboxamide; Homo sapiens [Xu 2010]
- (3R)-3-[(1S)-4-(butanoylamino)-1-(3-chlorophenyl)-1-hydroxybutyl]-N-[(2S)-1-cyclohexyl-3-(methylamino)propan-2-yl]piperidine-1-carboxamide; Homo sapiens [Xu 2010]
- (3R)-3-[(1S)-4-(carbamoylamino)-1-(3-chlorophenyl)-1-hydroxybutyl]-N-[(2S)-1-cyclohexyl-3-(methylamino)propan-2-yl]piperidine-1-carboxamide; Homo sapiens [Xu 2010]
- (3R)-3-[(R)-(3-chloro-2-fluorophenyl)(3-methoxypropoxy)methyl]-N-[(2S)-1-cyclohexyl-3-(methylamino)propan-2-yl]piperidine-1-carboxamide; Homo sapiens [Tice 2009]
- (3R)-3-[(R)-(3-chlorophenyl)(3-ethoxypropoxy)methyl]-N-[(2S)-1-cyclohexyl-3-(methylamino)propan-2-yl]piperidine-1-carboxamide; Homo sapiens [Tice 2009]
- (3R)-3-[(R)-(3-chlorophenyl)(3-hydroxypropoxy)methyl]-N-[(2S)-1-cyclohexyl-3-(methylamino)propan-2-yl]piperidine-1-carboxamide; Homo sapiens [Tice 2009]
- (3R)-N-[(2S)-1-[(chloromethyl)amino]-3-cyclohexylpropan-2-yl]-3-[(1S)-1-(3-chlorophenyl)-1-hydroxy-5-methoxypentyl]piperidine-1-carboxamide; Homo sapiens [Tice 2009]
- (3R)-N-[(2S)-1-amino-3-cyclohexylpropan-2-yl]-3-[(1S)-1-hydroxy-5-methoxy-1-phenylpentyl]piperidine-1-carboxamide; Homo sapiens [Tice 2009]
- (3R)-N-[(2S)-1-amino-3-cyclohexylpropan-2-yl]-3-[(1S)-5-ethoxy-1-hydroxy-1-phenylpentyl]piperidine-1-carboxamide; Homo sapiens [Tice 2009]
- (3R)-N-[(2S)-1-amino-3-cyclohexylpropan-2-yl]-3-[(R)-(3-chlorophenyl)(3-ethoxypropoxy)methyl]piperidine-1-carboxamide; Homo sapiens [Tice 2009]
- (3R)-N-[(2S)-1-amino-3-cyclohexylpropan-2-yl]-3-[(R)-(3-ethoxypropoxy)(phenyl)methyl]piperidine-1-carboxamide; Homo sapiens [Tice 2009]
- (3R)-N-[(2S)-1-amino-3-cyclohexylpropan-2-yl]-3-[(R)-(3-methoxypropoxy)(phenyl)methyl]piperidine-1-carboxamide; Homo sapiens [Tice 2009]
- (3R)-N-[(2S)-1-cyclohexyl-3-(methylamino)propan-2-yl]-3-[(1S)-1-(2,3-difluorophenyl)-1-hydroxy-5-methoxypentyl]piperidine-1-carboxamide; Homo sapiens [Tice 2009]
- (3R)-N-[(2S)-1-cyclohexyl-3-(methylamino)propan-2-yl]-3-[(1S)-1-(2-fluoro-5-methylphenyl)-1-hydroxy-5-methoxypentyl]piperidine-1-carboxamide; Homo sapiens [Tice 2009]
- (3R)-N-[(2S)-1-cyclohexyl-3-(methylamino)propan-2-yl]-3-[(1S)-1-(2-fluorophenyl)-1-hydroxy-5-methoxypentyl]piperidine-1-carboxamide; Homo sapiens [Tice 2009]
- (3R)-N-[(2S)-1-cyclohexyl-3-(methylamino)propan-2-yl]-3-[(1S)-1-(3-ethylphenyl)-1-hydroxy-5-methoxypentyl]piperidine-1-carboxamide; Homo sapiens [Tice 2009]
- (3R)-N-[(2S)-1-cyclohexyl-3-(methylamino)propan-2-yl]-3-[(1S)-1-(3-fluorophenyl)-1-hydroxy-5-methoxypentyl]piperidine-1-carboxamide; Homo sapiens [Tice 2009]
- (3R)-N-[(2S)-1-cyclohexyl-3-(methylamino)propan-2-yl]-3-[(1S)-1-hydroxy-5-methoxy-1-(3-methoxyphenyl)pentyl]piperidine-1-carboxamide; Homo sapiens [Tice 2009]
- (3R)-N-[(2S)-1-cyclohexyl-3-(methylamino)propan-2-yl]-3-[(1S)-1-hydroxy-5-methoxy-1-(3-methylphenyl)pentyl]piperidine-1-carboxamide; Homo sapiens [Tice 2009]
- (3R)-N-[(2S)-1-cyclohexyl-3-(methylamino)propan-2-yl]-3-[(1S)-1-hydroxy-5-methoxy-1-[3-(trifluoromethoxy)phenyl]pentyl]piperidine-1-carboxamide; Homo sapiens [Tice 2009]
- (3R)-N-[(2S)-1-cyclohexyl-3-(methylamino)propan-2-yl]-3-[(1S)-1-hydroxy-5-methoxy-1-[3-(trifluoromethyl)phenyl]pentyl]piperidine-1-carboxamide; Homo sapiens [Tice 2009]
- (3R)-N-[(2S)-1-cyclohexyl-3-(methylamino)propan-2-yl]-3-[(1S)-1-hydroxy-5-methoxy-1-phenylpentyl]piperidine-1-carboxamide; Homo sapiens [Tice 2009]
- (3R)-N-[(2S)-1-cyclohexyl-3-(methylamino)propan-2-yl]-3-[(1S)-5-ethoxy-1-hydroxy-1-phenylpentyl]piperidine-1-carboxamide; Homo sapiens [Tice 2009]
- (3R)-N-[(2S)-1-cyclohexyl-3-(methylamino)propan-2-yl]-3-[(R)-(2,3-dichlorophenyl)(3-ethoxypropoxy)methyl]piperidine-1-carboxamide; Homo sapiens [Tice 2009]
- (3R)-N-[(2S)-1-cyclohexyl-3-(methylamino)propan-2-yl]-3-[(R)-(2,3-dichlorophenyl)(3-methoxypropoxy)methyl]piperidine-1-carboxamide; Homo sapiens [Tice 2009]
- (3R)-N-[(2S)-1-cyclohexyl-3-(methylamino)propan-2-yl]-3-[(R)-(3-ethoxypropoxy)(3-fluorophenyl)methyl]piperidine-1-carboxamide; Homo sapiens [Tice 2009]
- (3R)-N-[(2S)-1-cyclohexyl-3-(methylamino)propan-2-yl]-3-[(R)-(3-ethoxypropoxy)(phenyl)methyl]piperidine-1-carboxamide; Homo sapiens [Tice 2009, Xu 2010]
- (3R)-N-[(2S)-1-cyclohexyl-3-(methylamino)propan-2-yl]-3-[(R)-(3-fluorophenyl)(3-methoxypropoxy)methyl]piperidine-1-carboxamide; Homo sapiens [Tice 2009]
- (5R)-3-[4-[3-(2-chloro-3,6-difluorophenoxy)propyl]phenyl]-N-cyclopropyl-N-(2,3-dichlorobenzyl)-8-azabicyclo[3.2.1]oct-2-ene-2-carboxamide; Homo sapiens [Remen 2009]
- (5R)-3-[4-[3-(2-chloro-3,6-difluorophenoxy)propyl]phenyl]-N-cyclopropyl-N-(2,3-dichlorobenzyl)-9-azabicyclo[3.3.1]non-2-ene-2-carboxamide; Homo sapiens [Remen 2009]
- (5R)-3-[4-[3-(2-chloro-3,6-difluorophenoxy)propyl]phenyl]-N-cyclopropyl-N-(3-methoxy-2-methylbenzyl)-8-azabicyclo[3.2.1]oct-2-ene-2-carboxamide; Homo sapiens [Remen 2009]
- (5R)-3-[4-[3-(2-chloro-3,6-difluorophenoxy)propyl]phenyl]-N-cyclopropyl-N-(3-methoxy-2-methylbenzyl)-9-azabicyclo[3.3.1]non-2-ene-2-carboxamide; Homo sapiens [Remen 2009]
- 1,2-epoxy-3-(p-nitrophenoxy)propane; Mus musculus [Slater 1981a]
- 2'-O-beta-D-glucopyranosyl momordin Ic; Homo sapiens [Takahashi 2010]
- 2'-O-beta-D-glucopyranosyl momordin IIc; Homo sapiens [Takahashi 2010]
- 2-[4-[3-(2-chloro-3,6-difluorophenoxy)propyl]benzyl]-N-cyclopropyl-N-(2,3-dichlorobenzyl)-3-(methylamino)propanamide; Homo sapiens [Chen 2010]
- 3-(5-amino-5-oxopentanoyl)-7-[4-[3-(2-bromo-5-fluorophenoxy)propyl]phenyl]-N-(2-chlorobenzyl)-N-cyclopropyl-3,9-diazabicyclo[3.3.1]non-6-ene-6-carboxamide; Homo sapiens, Rattus norvegicus [Bezencon 2009]
- 3-(benzylamino)-2-[4-[3-(2-chloro-3,6-difluorophenoxy)propyl]benzyl]-N-cyclopropyl-N-(2,3-dichlorobenzyl)propanamide; Homo sapiens [Chen 2010]
- 3-amino-2-[4-[3-(2-chloro-3,6-difluorophenoxy)propyl]benzyl]-N-cyclopropyl-N-(2,3-dichlorobenzyl)-2-methylpropanamide; Homo sapiens [Chen 2010]
- 3-amino-2-[4-[3-(2-chloro-3,6-difluorophenoxy)propyl]benzyl]-N-cyclopropyl-N-(2,3-dichlorobenzyl)propanamide; Homo sapiens [Chen 2010]
- 3-amino-N-[2-chloro-5-(2-cyanoethyl)benzyl]-N-cyclopropyl-2-[4-[2-(2,6-dichloro-4-methylphenoxy)ethoxy]benzyl]propanamide; Homo sapiens [Chen 2010]
- 3-amino-N-[2-chloro-5-(3-cyanopropyl)benzyl]-N-cyclopropyl-2-[4-[2-(2,6-dichloro-4-methylphenoxy)ethoxy]benzyl]propanamide; Homo sapiens [Chen 2010]
- 3-amino-N-[2-chloro-5-(3-hydroxypropyl)benzyl]-N-cyclopropyl-2-[4-[2-(2,6-dichloro-4-methylphenoxy)ethoxy]benzyl]propanamide; Homo sapiens [Chen 2010]
- 3-amino-N-[2-chloro-5-(4-methoxybutoxy)benzyl]-N-cyclopropyl-2-[4-[2-(2,6-dichloro-4-methylphenoxy)ethoxy]benzyl]propanamide; Homo sapiens [Chen 2010]
- 3-amino-N-[2-chloro-5-(4-methoxybutyl)benzyl]-N-cyclopropyl-2-[4-[2-(2,6-dichloro-4-methylphenoxy)ethoxy]benzyl]propanamide; Homo sapiens [Chen 2010]
- 3-amino-N-[2-chloro-5-(6-methoxyhexyl)benzyl]-N-cyclopropyl-2-[4-[2-(2,6-dichloro-4-methylphenoxy)ethoxy]benzyl]propanamide; Homo sapiens [Chen 2010]
- 3-amino-N-[2-chloro-5-[3-(dimethylamino)propyl]benzyl]-N-cyclopropyl-2-[4-[2-(2,6-dichloro-4-methylphenoxy)ethoxy]benzyl]propanamide; Homo sapiens [Chen 2010]
- 3-amino-N-[[5-chloro-2-(3-methoxypropyl)-1-oxidopyridin-4-yl]methyl]-N-cyclopropyl-2-[4-[2-(2,6-dichloro-4-methylphenoxy)ethoxy]benzyl]propanamide; Homo sapiens [Chen 2010]
- 3-amino-N-[[5-chloro-2-(3-methoxypropyl)pyridin-4-yl]methyl]-N-cyclopropyl-2-[4-[2-(2,6-dichloro-4-methylphenoxy)ethoxy]benzyl]propanamide; Homo sapiens [Chen 2010]
- 3-amino-N-cyclopropyl-N-(2,3-dichlorobenzyl)-2-[4-[2-(2,6-dichloro-4-methylphenoxy)ethoxy]benzyl]propanamide; Homo sapiens [Chen 2010]
- 3-amino-N-cyclopropyl-N-[2,3-dichloro-5-(3-methoxypropyl)benzyl]-2-[4-[2-(2,6-dichloro-4-methylphenoxy)ethoxy]benzyl]propanamide; Homo sapiens [Chen 2010]
- 4-([(2R,4S,5S,7S)-5-amino-4-hydroxy-7-[4-methoxy-3-(3-methoxypropoxy)benzyl]-2,8-dimethylnonanoyl]amino)butanoic acid; Callithrix sp., Homo sapiens [Goeschke 2007]
- 4-([(2R,4S,5S,7S)-5-amino-4-hydroxy-7-[4-methoxy-3-(3-methoxypropoxy)benzyl]-2,8-dimethylnonanoyl]amino)butyl acetate; Callithrix sp., Homo sapiens [Goeschke 2007]
- 4-([(2R,4S,5S,7S)-5-amino-4-hydroxy-7-[4-methoxy-3-(3-methoxypropoxy)benzyl]-2-methylnonanoyl]amino)butanoic acid; Homo sapiens [Politi 2009]
- 4-([(2R,4S,5S,7S)-5-amino-4-hydroxy-7-[4-methoxy-3-(3-methoxypropoxy)benzyl]-2-methylnonanoyl]amino)butyl acetate; Homo sapiens [Politi 2009]
- 4-[4-[3-(2-chloro-3,6-difluorophenoxy)propyl]phenyl]-N-cyclopropyl-5,5-difluoro-N-(3-methoxy-2-methylbenzyl)-1,2,5,6-tetrahydropyridine-3-carboxamide; Homo sapiens [Remen 2009]
- 4-[4-[3-(2-chloro-3,6-difluorophenoxy)propyl]phenyl]-N-cyclopropyl-N-(2,3-dichlorobenzyl)-1,2,5,6-tetrahydropyridine-3-carboxamide; Homo sapiens [Remen 2009]
- 4-[4-[3-(2-chloro-3,6-difluorophenoxy)propyl]phenyl]-N-cyclopropyl-N-(2,3-dichlorobenzyl)-5,5-difluoro-1,2,5,6-tetrahydropyridine-3-carboxamide; Homo sapiens [Remen 2009]
- 4-[4-[3-(2-chloro-3,6-difluorophenoxy)propyl]phenyl]-N-cyclopropyl-N-(2,3-dichlorobenzyl)-5,5-dimethyl-1,2,5,6-tetrahydropyridine-3-carboxamide; Homo sapiens [Remen 2009]
- 4-[4-[3-(2-chloro-3,6-difluorophenoxy)propyl]phenyl]-N-cyclopropyl-N-(3-methoxy-2-methylbenzyl)-1,2,5,6-tetrahydropyridine-3-carboxamide; Homo sapiens [Remen 2009]
- 4-[4-[3-(2-chloro-3,6-difluorophenoxy)propyl]phenyl]-N-cyclopropyl-N-(3-methoxy-2-methylbenzyl)-5,5-dimethyl-1,2,5,6-tetrahydropyridine-3-carboxamide; Homo sapiens [Remen 2009]
- 4-amino-N-[2-[2-([2-amino-6-ethyl-5-[4-(3-methoxypropyl)-2,2-dimethyl-3-oxo-3,4-dihydro-2H-1,4-benzoxazin-6-yl]pyrimidin-4-yl]amino)ethyl]phenyl]-3-methoxybenzamide; Homo sapiens [Sarver 2007]
- 5-[4-[(3,5-difluorobenzyl)amino]phenyl]-6-ethylpyrimidine-2,4-diamine; Homo sapiens [Sarver 2007]
- 5-amino-3-[4-[3-(2-chloro-3,6-difluorophenoxy)propyl]phenyl]-N-cyclopropyl-N-(2,3-dichlorobenzyl)pentanamide; Homo sapiens [Chen 2010]
- 6-(2,4-diamino-6-ethylpyrimidin-5-yl)-2-(3,5-difluorophenyl)-4-(3-methoxypropyl)-2-methyl-2H-1,4-benzoxazin-3(4H)-one; Homo sapiens [Sarver 2007, Tice 2009]
- 6-(2,4-diamino-6-ethylpyrimidin-5-yl)-2-(3,5-difluorophenyl)-4-(3-methoxypropyl)-2H-1,4-benzoxazin-3(4H)-one; Homo sapiens [Sarver 2007]
- 6-ethyl-5-[1-(3-methoxypropyl)-1,2,3,4-tetrahydroquinolin-7-yl]pyrimidine-2,4-diamine; Homo sapiens [Sarver 2007]
- 6-ethyl-5-[1-(3-methoxypropyl)-2-phenyl-1,2,3,4-tetrahydroquinolin-7-yl]pyrimidine-2,4-diamine; Homo sapiens [Sarver 2007]
- 6-ethyl-5-[9-(3-methoxypropyl)-9H-carbazol-2-yl]pyrimidine-2,4-diamine; Homo sapiens [Sarver 2007]
- 7-[4-[3-(2-chloro-3,6-difluorophenoxy)propyl]phenyl]-N-cyclopropyl-N-(2,3-dichlorobenzyl)-3,9-diazabicyclo[3.3.1]non-6-ene-6-carboxamide; Rattus norvegicus, Homo sapiens [Bezencon 2009, Chen 2010]
- 7-[4-[3-(2-chloro-3,6-difluorophenoxy)propyl]phenyl]-N-cyclopropyl-N-(2,3-dichlorobenzyl)-3,9-diazabicyclo[3.3.1]non-6-ene-6-carboxamide (the (+)- and (-)-enantiomers are almost equally potent as renin inhibotrs in buffer and in plasma. crystallization data); Homo sapiens [Bezencon 2009]
- 8-[4-[3-(2-chloro-3,6-difluorophenoxy)propyl]phenyl]-N-cyclopropyl-N-(2,3-dichlorobenzyl)-5-azaspiro[2.5]oct-7-ene-7-carboxamide; Homo sapiens [Remen 2009]
- 8-[4-[3-(2-chloro-3,6-difluorophenoxy)propyl]phenyl]-N-cyclopropyl-N-(3-methoxy-2-methylbenzyl)-5-azaspiro[2.5]oct-7-ene-7-carboxamide; Homo sapiens [Remen 2009]
- A 62198; Homo sapiens [Israili 2010]
- A 65317; Homo sapiens [Israili 2010]
- A 74273; Homo sapiens [Israili 2010]
- aliskiren; Canis lupus familiaris, Homo sapiens [Bukhtiyarov 2007, Tice 2009, Chen 2010, Xu 2010, Tapaninen 2010b, Politi 2009, Kher 2009, Girgih 2015]
- aliskiren (SPP-100, formerly CGP-60539); Homo sapiens [Israili 2010]
- aliskiren (a renin inhibitor used in the treatment of hypertension. Rifampicin reduces the renin-inhibiting effect of aliskiren (plasma renin activity 24 h after aliskiren intake is 61% higher after treatment with rifampicin (600 mg once daily for 5 days))); Homo sapiens [Tapaninen 2010a]
- aliskiren (after 12 weeks of treatment in patients with hypertension, aliskiren, atenolol and aliskiren/atenolol lower systolic and diastolic blood pressure from baseline by 14.3/11.3, 14.3/13.7 and 17.3/14.1 mmHg, respectively. Systolic blood pressure reductions with aliskiren/atenolol are significantly greater than those with aliskiren or atenolol alone, and diastolic blood pressure reductions are greater than with aliskiren alone. Diastolic blood pressure changes are larger with atenolol than with aliskiren. Aliskiren, atenolol and aliskiren/atenolol reduce geometric mean plasma renin activity from baseline by 65%, 52% and 61%, respectively. In patients with moderate or high baseline plasma renin activity, plasma renin activity is reduced to low levels at week 12 endpoint in a greater proportion of patients receiving aliskiren or aliskiren/atenolol than with atenolol. Aliskiren treatment is associated with numerically lower rates of adverse events and discontinuations due to adverse events compared with atenolol or combination treatment, and unlike atenolol is not associated with bradycardia); Homo sapiens [Dietz 2008]
- aliskiren (aliskiren at the highest approved dose of 300 mg once daily for 7 days and a 4-fold higher dose has no effect on cardiac repolarization or conduction in healthy volunteers); Homo sapiens [Ayalasomayajula 2008]
- aliskiren (aliskiren produces a parallel, dose-related, sustained decrease in plasma renin activity, angiotensin I, and angiotensin II levels and a slightly delayed increase in active renin. The effect is described by an indirect stimulatory response model in conjunction with an empirical submodel of functional adaptation. Estimated concentration of aliskiren necessary for producing 50% inhibition of plasma renin activity is 0.66 ng/ml); Homo sapiens [Hong 2008]
- aliskiren (co-administration of aliskiren results in changes below 30% in pharmacokinetic parameters AUC and Cmax of digoxin, atorvastatin, o-hydroxyatorvastatin, and p-hydroxyatorvastatin, indicating no clinically significant interaction with P-glycoprotein or CYP3A4 substrates. Aliskiren AUC is significantly increased by coadministration with atorvastatin or ketoconazole); Homo sapiens [Vaidyanathan 2008]
- aliskiren (depending on incubation conditions, circulating renin inhibitors interfere with the recognition of active renin molecules by the monoclonal antibodies used in commercial available assaysCareful considerations must therefore by given to the methodology used for quantifying immunoreactive plasma active renin when patients are treated with renin inhibitors, to avoid an overestimation of the magnitude of active renin release attributable to conformational changes in plasma prorenin); Homo sapiens [Menard 2006]
- aliskiren (direct renin inhibitor); Homo sapiens [Ferrario 2010, Hollenberg 2010]
- aliskiren (direct renin inhibitor for the treatment of hypertension); Homo sapiens [Moutzouri 2010, Sever 2009]
- aliskiren (direct renin inhibitor, aliskiren has the potential to reduce end organ damage in chronic kidney disease); Homo sapiens [Mende 2010]
- aliskiren (direct renin inhibitor, aliskiren is useful for antihypertensive treatment in patients with severe arterial hypertension, in patients with an already long-lasting course of disease, and in the presence of comorbidities such as diabetes mellitus); Homo sapiens [Mueller 2010]
- aliskiren (highly potent selective inhibitor of human renin); Homo sapiens [Yamaguchi 2009]
- aliskiren (low molecular weight, orally active renin inhibitor); Homo sapiens [Riccioni 2009]
- aliskiren (non-peptide orally active renin inhibitor); Homo sapiens [Staessen 2006]
- aliskiren (non-peptide, orally active, selective renin inhibitor); Homo sapiens [Doulton 2009]
- aliskiren (nonpeptide, orally active, direct renin inhibitor); Homo sapiens [Komers 2009]
- aliskiren (oral direct renin inhibitor); Homo sapiens [Schmieder 2009]
- aliskiren (orally active direct renin inhibitor); Homo sapiens [Solomon 2009]
- aliskiren (orally effective direct renin inhibitor, aliskiren inhibits the renin-angiotensin-aldosterone system by blocking the enzymatic activity of renin); Homo sapiens [Pinto 2009]
- aliskiren (orally effective, nonpeptide, low-molecular-weight, direct renin inhibitor); Homo sapiens [Puig 2009]
- aliskiren (potent direct renin inhibitor); Rattus norvegicus [Whaley-Connell 2010]
- aliskiren (renal vasodilation in healthy people with aliskiren exceeds responses seen with angiotensin-converting enzyme inhibitors and angiotensin receptor blockers. The effects are longer lasting and are associated with significant natriuresis. Aliskiren may provide more complete and more effective blockade of the renin-angiotensin system); Homo sapiens [Fisher 2008]
- aliskiren (renin inhibition is more than 99% at 5 h after the 300 and 600 mg aliskiren doses); Homo sapiens [Danser 2010]
- aliskiren (renin inhibitor in clinical practice for hypertension); Homo sapiens [Hanessian 2010]

References:
[Slater 1981a] Slater, E.E. Renin (1981), Methods Enzymol., 80, 427-442.
[Sarver 2007] Sarver, R.W.; Peevers, J.; Cody, W.L.; Ciske, F.L.; Dyer, J.; Emerson, S.D.; Hagadorn, J.C.; Holsworth, D.D.; Jalaie, M.; Kaufman, M.; Mastronardi, M.; McConnell, P.; Powell, N.A.; Quin, J.; Van Huis, C.A.; Zhang, E.; Mochalkin, I. Binding thermodynamics of substituted diaminopyrimidine renin inhibitors (2007), Anal. Biochem., 360, 30-40.
[Bukhtiyarov 2007] Bukhtiyarov, Y.; Zecher, M.; Panemangalore, R.; Wu, Z.; Bruno, J.G.; Yuan, J.; Xu, Z.; Dillard, L.W.; McGeehan, G.M.; Harrison, R.K.; Scott, B.B. Cloning, characterization and site-directed mutagenesis of canine renin (2007), J. Biochem., 142, 671-680.
[Menard 2006] Menard, J.; Guyene, T.T.; Peyrard, S.; Azizi, M. Conformational changes in prorenin during renin inhibition in vitro and in vivo (2006), J. Hypertens., 24, 529-534.
[Goeschke 2007] Goeschke, R.; Stutz, S.; Rasetti, V.; Cohen, N.C.; Rahuel, J.; Rigollier, P.; Baum, H.P.; Forgiarini, P.; Schnell, C.R.; Wagner, T.; Gruetter, M.G.; Fuhrer, W.; Schilling, W.; Cumin, F.; Wood, J.M.; Maibaum, J. Novel 2,7-dialkyl-substituted 5(S)-amino-4(S)-hydroxy-8-phenyl-octanecarboxamide transition state peptidomimetics are potent and orally active inhibitors of human renin (2007), J. Med. Chem., 50, 4818-4831.
[Staessen 2006] Staessen, J.A.; Li, Y.; Richart, T. Oral renin inhibitors (2006), Lancet, 368, 1449-1456.
[Vaidyanathan 2008] Vaidyanathan, S.; Bartlett, M.; Dieterich, H.A.; Yeh, C.M.; Antunes, A.; Howard, D.; Dole, W.P. Pharmacokinetic interaction of the direct renin inhibitor aliskiren with furosemide and extended-release isosorbide-5-mononitrate in healthy subjects (2008), Cardiovasc. Ther., 26, 238-246.
[Fisher 2008] Fisher, N.D.; Jan Danser, A.H.; Nussberger, J.; Dole, W.P.; Hollenberg, N.K. Renal and hormonal responses to direct renin inhibition with aliskiren in healthy humans (2008), Circulation, 117, 3199-3205.
[Hong 2008] Hong, Y.; Dingemanse, J.; Mager, D.E. Pharmacokinetic/pharmacodynamic modeling of renin biomarkers in subjects treated with the renin inhibitor aliskiren (2008), Clin. Pharmacol. Ther., 84, 136-143.
[Ayalasomayajula 2008] Ayalasomayajula, S.; Yeh, C.M.; Vaidyanathan, S.; Flannery, B.; Dieterich, H.A.; Howard, D.; Bedigian, M.P.; Dole, W.P. Effects of aliskiren, a direct renin inhibitor, on cardiac repolarization and conduction in healthy subjects (2008), J. Clin. Pharmacol., 48, 799-811.
[Bezencon 2009] Bezencon, O.; Bur, D.; Weller, T.; Richard-Bildstein, S.; Remen, L.; Sifferlen, T.; Corminboeuf, O.; Grisostomi, C.; Boss, C.; Prade, L.; Delahaye, S.; Treiber, A.; Strickner, P.; Binkert, C.; Hess, P.; Steiner, B.; Fischli, W. Design and preparation of potent, nonpeptidic, bioavailable renin inhibitors (dagger) (2009), J. Med. Chem., 52, 3689-3702.
[Dietz 2008] Dietz, R.; Dechend, R.; Yu, C.M.; Bheda, M.; Ford, J.; Prescott, M.F.; Keefe, D.L. Effects of the direct renin inhibitor aliskiren and atenolol alone or in combination in patients with hypertension (2008), J. Renin Angiotensin Aldosterone Syst., 9, 163-175.
[Riccioni 2009] Riccioni, G.; Vitulano, N.; D’Orazio, N.; Bellocci, F. Aliskiren, the first approved renin inhibitor: Clinical application and safety in the treatment of hypertension (2009), Adv. Ther., 26, 700-710.
[Whaley-Connell 2010] Whaley-Connell, A.; Nistala, R.; Habibi, J.; Hayden, M.R.; Schneider, R.I.; Johnson, M.S.; Tilmon, R.; Rehmer, N.; Ferrario, C.M.; Sowers, J.R. Comparative effect of direct renin inhibition and AT1R blockade on glomerular filtration barrier injury in the transgenic Ren2 rat (2010), Am. J. Physiol. Renal Physiol., 298, F655-F661.
[Israili 2010] Israili, Z.H.; Velasco, M.; Bermudez, V. Direct renin inhibitors as antihypertensive agents (2010), Am. J. Ther., 17, 237-254.
[Takahashi 2010] Takahashi, S.; Hori, K.; Hokari, M.; Gotoh, T.; Sugiyama, T. Inhibition of human renin activity by saponins (2010), Biomed. Res., 31, 155-159.
[Tice 2009] Tice, C.M.; Xu, Z.; Yuan, J.; Simpson, R.D.; Cacatian, S.T.; Flaherty, P.T.; Zhao, W.; Guo, J.; Ishchenko, A.; Singh, S.B.; Wu, Z.; Scott, B.B.; Bukhtiyarov, Y.; Berbaum, J.; Mason, J.; Panemangalore, R.; Cappiello, M.G.; Mueller, D.; Harrison, R.K.; McGeehan, G.M.; Dillard, L.W.; Baldwin, J.J.; Claremon, D.A. Design and optimization of renin inhibitors: Orally bioavailable alkyl amines (2009), Bioorg. Med. Chem. Lett., 19, 3541-3545.
[Yamaguchi 2009] Yamaguchi, Y.; Menear, K.; Cohen, N.C.; Mah, R.; Cumin, F.; Schnell, C.; Wood, J.M.; Maibaum, J. The P1N-isopropyl motif bearing hydroxyethylene dipeptide isostere analogues of aliskiren are in vitro potent inhibitors of the human aspartyl protease renin (2009), Bioorg. Med. Chem. Lett., 19, 4863-4867.
[Remen 2009] Remen, L.; Bezencon, O.; Richard-Bildstein, S.; Bur, D.; Prade, L.; Corminboeuf, O.; Boss, C.; Grisostomi, C.; Sifferlen, T.; Strickner, P.; Hess, P.; Delahaye, S.; Treiber, A.; Weller, T.; Binkert, C.; Steiner, B.; Fischli, W. New classes of potent and bioavailable human renin inhibitors (2009), Bioorg. Med. Chem. Lett., 19, 6762-6765.
[Chen 2010] Chen, A.; Bayly, C.; Bezencon, O.; Richard-Bildstein, S.; Dube, D.; Dube, L.; Gagne, S.; Gallant, M.; Gaudreault, M.; Grimm, E.; Houle, R.; Lacombe, P.; Laliberte, S.; Levesque, J.F.; Liu, S.; MacDonald, D.; Mackay, B.; Martin, D.; McKay, D.; Powell, D.; Remen, L.; Soisson, S.; Toulmond, S. Design and optimization of a substituted amino propanamide series of renin inhibitors for the treatment of hypertension (2010), Bioorg. Med. Chem. Lett., 20, 2204-2209.
[Xu 2010] Xu, Z.; Cacatian, S.; Yuan, J.; Simpson, R.D.; Jia, L.; Zhao, W.; Tice, C.M.; Flaherty, P.T.; Guo, J.; Ishchenko, A.; Singh, S.B.; Wu, Z.; McKeever, B.M.; Scott, B.B.; Bukhtiyarov, Y.; Berbaum, J.; Mason, J.; Panemangalore, R.; Cappiello, M.G.; Bentley, R.; Doe, C.P.; Harrison, R.K.; McGeehan, G.M.; Dillard, L.W. Optimization of orally bioavailable alkyl amine renin inhibitors (2010), Bioorg. Med. Chem. Lett., 20, 694-699.
[Mende 2010] Mende, C.W. Application of direct renin inhibition to chronic kidney disease (2010), Cardiovasc. Drugs Ther., 24, 139-149.
[Schmieder 2009] Schmieder, R.E.; Philipp, T.; Guerediaga, J.; Gorostidi, M.; Smith, B.; Weissbach, N.; Maboudian, M.; Botha, J.; van Ingen, H. Long-term antihypertensive efficacy and safety of the oral direct renin inhibitor aliskiren: a 12-month randomized, double-blind comparator trial with hydrochlorothiazide (2009), Circulation, 119, 417-425.
[Solomon 2009] Solomon, S.D.; Appelbaum, E.; Manning, W.J.; Verma, A.; Berglund, T.; Lukashevich, V.; Cherif Papst, C.; Smith, B.A.; Dahloef, B.; Dahloef, B. Effect of the direct renin inhibitor aliskiren, the angiotensin receptor blocker losartan, or both on left ventricular mass in patients with hypertension and left ventricular hypertrophy (2009), Circulation, 119, 530-537.
[Puig 2009] Puig, J.G.; Schunkert, H.; Taylor, A.A.; Boye, S.; Jin, J.; Keefe, D.L. Evaluation of the dose--response relationship of aliskiren, a direct renin inhibitor, in an 8-week, multicenter, randomized, double-blind, parallel-group, placebo-controlled study in adult patients with stage 1 or 2 essential hypertension (2009), Clin. Ther., 31, 2839-2850.
[Komers 2009] Komers, R. What is the role of renin inhibition in the treatment of diabetic kidney disease? (2009), Curr. Diab. Rep., 9, 447-452.
[Pinto 2009] Pinto, R.; Gradman, A.H. Direct renin inhibition: an update (2009), Curr. Hypertens. Rep., 11, 456-462.
[Moutzouri 2010] Moutzouri, E.; Florentin, M.; Elisaf, M.S.; Mikhailidis, D.P.; Liberopoulos, E.N. Aliskiren, a directrenin inhibitor, in clinical practice: a new approach in the treatment of hypertension (2010), Curr. Vasc. Pharmacol., 8, 344-362.
[Tapaninen 2010a] Tapaninen, T.; Neuvonen, P.J.; Niemi, M. Rifampicin reduces the plasma concentrations and the renin-inhibiting effect of aliskiren (2010), Eur. J. Clin. Pharmacol., 66, 497-502.
[Tapaninen 2010b] Tapaninen, T.; Neuvonen, P.J.; Niemi, M. Effect of ABCB1 haplotypes on the pharmacokinetics and renin-inhibiting effect of aliskiren (2010), Eur. J. Clin. Pharmacol., 66, 865-870.
[Politi 2009] Politi, A.; Durdagi, S.; Moutevelis-Minakakis, P.; Kokotos, G.; Papadopoulos, M.G.; Mavromoustakos, T. Application of 3D QSAR CoMFA/CoMSIA and in silico docking studies on novel renin inhibitors against cardiovascular diseases (2009), Eur. J. Med. Chem., 44, 3703-3711.
[Danser 2010] Danser, A.H. The increase in renin during renin inhibition: does it result in harmful effects by the (pro)renin receptor? (2010), Hypertens. Res., 33, 4-10.
[Kher 2009] Kher, V. Renin inhibition - benefit beyond hypertension control (2009), J. Assoc. Physicians India, 57, 518-20, 525.
[Doulton 2009] Doulton, T.W.; MacGregor, G.A. Combination renin-angiotensin system blockade with the renin inhibitor aliskiren in hypertension (2009), J. Renin Angiotensin Aldosterone Syst., 10, 185-189.
[Sever 2009] Sever, P.S.; Gradman, A.H.; Azizi, M. Managing cardiovascular and renal risk: the potential of direct renin inhibition (2009), J. Renin Angiotensin Aldosterone Syst., 10, 65-76.
[Ferrario 2010] Ferrario, C.M. Addressing the theoretical and clinical advantages of combination therapy with inhibitors of the renin-angiotensin-aldosterone system: antihypertensive effects and benefits beyond BP control (2010), Life Sci., 86, 289-299.
[Mueller 2010] Mueller, A.; Schweizer, J.; Kirch, W.; Schindler, C.; Schindler, C. [Current status of antihypertensive drug treatment in primary care practice at launch of the new renin inhibitor aliskiren (RASANT)] (2010), Med. Klin., 105, 155-162.
[Hollenberg 2010] Hollenberg, N.K. Direct renin inhibition and the kidney (2010), Nat. Rev. Nephrol., 6, 49-55.
[Hanessian 2010] Hanessian, S.; Guesne, S.; Chenard, E. Total synthesis of "aliskiren": the first renin inhibitor in clinical practice for hypertension (2010), Org. Lett., 12, 1816-1819.
[Girgih 2015] Girgih, A.T.; Nwachukwu, I.D.; Hasan, F.; Fagbemi, T.N.; Gill, T.; Aluko, R.E. Kinetics of the inhibition of renin and angiotensin I-converting enzyme by cod (Gadus morhua) protein hydrolysates and their antihypertensive effects in spontaneously hypertensive rats (2015), Food Nutr. Res., 59, 29788 .